Pathway figure: IPA network map depicting the DR signaling changes in HBEpCs after 6 h of infection with IAV H1N1
Paper: Influenza virus infection modulates the death receptor pathway during early stages of infection in human bronchial epithelial cells. Sreekumar Othumpangat, et al. Physiol Genomics. 2018 Sep 1;50(9):770-779. PMC6388629, F6
Automatic matches of the figure's words to Homo sapiens gene names (unchecked): TNFSF10, TNFSF12, TRADD, TBK1, ADO, DAXX, FADD, REN, TANK, MAP10, BID, CASP2, DIABLO, BCL2, CYCS, AR, SPTAN1, GAS2, ARHGDIB

Caption: IPA network map depicting the DR signaling changes in HBEpCs after 6 h of infection with IAV H1N1. Up- and downregulated genes in red and green, respectively. This figure shows the direct (solid lines) and indirect (dashed lines) interactions reported for the DR pathway genes. Biological network analysis was performed by using IPA software and statistical significance with Fisher’s exact test.
